Pathway figure: CREM-ACT-KIF17b regulatory pathway
Paper: Unique Aspects of Transcription Regulation in Male Germ Cells. Helen White-Cooper, et al. Cold Spring Harb Perspect Biol. 2011 Jul;3(7):a002626. PMC3119912, F2

Caption: Schematic model of the CREM-ACT-KIF17b regulatory pathway. (A) In somatic cells, CREB and CREM activate transcription following phosphorylation of a conserved serine residue and recruitment of the CBP and p300 coactivators. CREB and CREM can also interact with TAF4 that is required as a coactivator for their activity. Alternatively, CREB can also activate transcription independent of CBP/p300 via the TORC coactivators. (B) In germ cells, CREM interacts with ACT. At the elongation phase ACT is exported to the cytoplasm by KIF17B to repress CREM activation of target genes. KIF17B also transports mRNAs to the chromatoid body where it interacts with the MIWI protein. Phosphorylation of KIF17B by PKA increases its cytoplasmic localization.
